Curated chemical-gene interactions, Comparative Toxicogenomics Database
Organism: Homo sapiens

Interactions in context:
- the compound inhibits the reaction [fatostatin results in increased expression of CERS3 mRNA] (PMID 30140005)
- the compound inhibits the reaction [fatostatin results in increased expression of CERS4 mRNA] (PMID 30140005)

Effects on cell and tissue processes:
- the compound inhibits the reaction [fatostatin results in decreased cellular metabolic process], in MCF-7 Cells (PMID 30140005)
- the compound inhibits the reaction [fatostatin results in increased cysteine-type endopeptidase activity involved in apoptotic process], in MCF-7 Cells (PMID 30140005)

Compound: kifunensine (MeSH C065629)
